MNXR189148: (2R)-2,3-bisphosphoglycerate ligase (cyclizing)

Reaction: cyclic (2R)-2,3-bisphosphoglycerate (MNXM1103515) + ADP (MNXM40333) + phosphate (MNXM9) = H(+) (MNXM1) + ATP (MNXM3) + (2R)-2,3-bisphosphoglycerate (MNXM892)
Mass and charge balanced.
Compounds:
- cyclic (2R)-2,3-bisphosphoglycerate (MNXM1103515; chebi:79081), C3H3O9P2, charge -3, SMILES O=C([O-])[C@H]1COP(=O)([O-])OP(=O)([O-])O1
- ADP (MNXM40333; chebi:456216), C10H12N5O10P2, charge -3, SMILES NC1=NC=NC2=C1N=CN2[C@@H]1O[C@H](COP(=O)([O-])OP(=O)([O-])[O-])[C@@H](O)[C@H]1O
- phosphate (MNXM9; chebi:43474), HO4P, charge -2, SMILES [H]OP(=O)([O-])[O-]
- H(+) (MNXM1; mnx:PROTON), H, charge 1, SMILES [H+]
- ATP (MNXM3; chebi:30616), C10H12N5O13P3, charge -4, SMILES NC1=NC=NC2=C1N=CN2[C@@H]1O[C@H](COP(=O)([O-])OP(=O)([O-])OP(=O)([O-])[O-])[C@@H](O)[C@H]1O
- (2R)-2,3-bisphosphoglycerate (MNXM892; chebi:58248), C3H3O10P2, charge -5, SMILES O=C([O-])[C@@H](COP(=O)([O-])[O-])OP(=O)([O-])[O-]
EC numbers: 4.6.1.-; 6.5; 6.5.1.9 (cyclic 2,3-diphosphoglycerate synthase)

The same reaction in each source database:
- KEGG R03298 ((2R)-2,3-bisphosphoglycerate ligase (cyclizing)): 2,3-Bisphospho-D-glycerate + ATP <=> Cyclic 2,3-bisphospho-D-glycerate + ADP + Orthophosphate
- Rhea 42412: (2R)-2,3-bisphosphoglycerate + ATP + H(+) = cyclic (2R)-2,3-bisphosphoglycerate + ADP + phosphate
- SABIO-RK 3116: ATP + 2,3-Bisphospho-D-glycerate = ADP + Phosphate + Cyclic 2,3-bisphospho-D-glycerate
- ModelSEED rxn02362 (R03298; cyclic 2,3-diphosphoglycerate synthase): ATP + H+ + DPG = ADP + Phosphate + cDPG
